MNXR151131: calpain-3

Reaction: a calpain-3 substrate + H2O = 2 H(+) + 2 C-terminal proteinogenic amino-acid residue
Mass and charge balanced.
EC numbers: 3.4.22.54 (calpain-3)

The same reaction in each source database:
- MetaCyc 3.4.22.54-RXN: a calpain-3 substrate + H2O => 2 a peptide + 2 H+
